Compound: Indole
KEGG compound C00463
Also called: 2,3-Benzopyrrole

Properties
  Formula: C8H7N
  Exact mass: 117.0578
  Mol weight: 117.15

Reactions
  L-Tryptophan + H2O <=> Indole + Pyruvate + Ammonia (R00673, EC 4.1.99.1)
  L-Serine + Indole <=> L-Tryptophan + H2O (R00674, EC 4.2.1.122, 4.2.1.20)
  Indole + Oxygen <=> 2-Formylaminobenzaldehyde (R02338, EC 1.13.11.17)
  Indole + Oxygen + NADPH + H+ <=> Indoxyl + H2O + NADP+ (R02339, EC 1.14.16.-)
  Indoleglycerol phosphate <=> Indole + D-Glyceraldehyde 3-phosphate (R02340, EC 4.1.2.8, 4.2.1.20)
  Indole + [Reduced NADPH---hemoprotein reductase] + Oxygen <=> Indolin-2-one + [Oxidized NADPH---hemoprotein reductase] + H2O (R07403, EC 1.14.14.153)
  Indole <=> Indole-3-acetate (R08609, EC 2.5.1.-)
  Indole-3-carboxylate <=> Indole + CO2 (R09488, EC 4.1.1.92)
  L-Tryptophan <=> Indole + Dehydroalanine (R12758, EC 4.1.99.1)

Pathways
  Tryptophan metabolism (map00380)
  Phenylalanine, tyrosine and tryptophan biosynthesis (map00400)
  Benzoxazinoid biosynthesis (map00402)
  Biosynthesis of various plant secondary metabolites (map00999)
  Metabolic pathways (map01100)
  Biosynthesis of secondary metabolites (map01110)
  Protein digestion and absorption (map04974)

Modules
  Benzoxazinoid biosynthesis, indoleglycerol phosphate => DIMBOA-glucoside (M00952)

Cross-references
  CAS: 120-72-9
  PubChem: 3747
  KNApSAcK: C00001418
  PDB-CCD: IND[PDBj]
  NIKKAJI: J2.920C
